RHEA:52084: 13-octadecanoyloxy-octadecanoate + H2O = 13-hydroxy-octadecanoate + octadecanoate + H(+)

Left side:
- 13-octadecanoyloxy-octadecanoate [13-(octadecanoyloxy)octadecanoate]: CHEBI:136335; formula C36H69O4, charge -1; SMILES CCCCCCCCCCCCCCCCCC(=O)OC(CCCCC)CCCCCCCCCCCC(=O)[O-]
- H2O [water]: CHEBI:15377; formula H2O, charge 0; SMILES O
Right side:
- 13-hydroxy-octadecanoate [13-hydroxyoctadecanoate]: CHEBI:136304; formula C18H35O3, charge -1; SMILES CCCCCC(O)CCCCCCCCCCCC(=O)[O-]
- octadecanoate: CHEBI:25629; formula C18H35O2, charge -1; SMILES CCCCCCCCCCCCCCCCCC(=O)[O-]
- H(+) [hydron]: CHEBI:15378; formula H, charge 1; SMILES [H+]
Reaction SMILES (left to right): CCCCCCCCCCCCCCCCCC(=O)OC(CCCCC)CCCCCCCCCCCC(=O)[O-].[H]O[H]>>CCCCCC(O)CCCCCCCCCCCC(=O)[O-].CCCCCCCCCCCCCCCCCC(=O)[O-].[H+]
Status: approved, chemically balanced.
Gene Ontology function: GO:0120573 FAHFA hydrolase activity

Enzymes curated in Swiss-Prot (10 proteins, 5 organisms):
- Homo sapiens (Human): CEL, Bile salt-activated lipase (P19835; physiological direction left-to-right; by similarity); ADTRP, Androgen-dependent TFPI-regulating protein (Q96IZ2; physiological direction left-to-right; experimental; PMID:27018888); AIG1, Androgen-induced gene 1 protein (Q9NVV5; physiological direction left-to-right; experimental; PMID:27018888)
- Mus musculus (Mouse): Cel, Bile salt-activated lipase (Q64285; physiological direction left-to-right; experimental; PMID:27509211); Adtrp, Androgen-dependent TFPI-regulating protein (Q8C138; physiological direction left-to-right; by similarity); Aig1, Androgen-induced gene 1 protein (Q9D8B1; physiological direction left-to-right; by similarity)
- Bos taurus (Bovine): CEL, Bile salt-activated lipase (P30122; physiological direction left-to-right; by similarity)
- Mesocricetus auratus (Golden hamster): ADTRP, Androgen-dependent TFPI-regulating protein (Q60534; physiological direction left-to-right; by similarity)
- Rattus norvegicus (Rat): Cel, Bile salt-activated lipase (P07882; physiological direction left-to-right; by similarity); Adtrp, Androgen-dependent TFPI-regulating protein (Q5M828; physiological direction left-to-right; by similarity)

Literature: PMID:27018888, PMID:27509211
